Guyton1972_NonMuscleBloodFlowControl (BioModels MODEL0911169699)

Publication: PMID 4334846

This a model from the article:
Circulation: overall regulation.
Guyton AC, Coleman TG, Granger HJ. Annu Rev Physiol 1972;34:13-46 4334846 ,
Abstract:
No abstract available
This model was taken from the CellML repository and automatically converted to SBML.
The original model was: Guyton AC, Coleman TG, Granger HJ. (2008) - version02
The original CellML model was created by:
Terkildsen, Jonna,
The University of Auckland
Auckland Bioengineering Institute


Rules and equations
- d(AR1T)/dt = (POB - AR1T) / (tu / A1K)
- d(AR2T)/dt = (POA - AR2T) / (tu / A2K)
- d(AR3T)/dt = (POC - AR3T) / (tu / A3K)
- POD = POT - POR
- POB = POD * POK + 1
- AR1 = {0.5 if AR1T < 0.5; otherwise AR1T}
- POA = PON * POD + 1
- AR2 = {0.5 if AR2T < 0.5; otherwise AR2T}
- POC = POZ * POD + 1
- AR3 = {0.3 if AR3T < 0.3; otherwise AR3T}
- ARM1 = AR1 * AR2 * AR3
- ARM = (ARM1 - 1) * AUTOSN + 1

Parameters
POT = 35.1148; AR1T = 1.02127; AR2T = 1.01179; AR3T = 1.1448; POR = 35; POK = 0.1; A1K = 0.5; PON = 0.1; A2K = 60; A3K = 40000; POZ = 2; AUTOSN = 0.9
tu (time_unit) = 1 time